A biosynthetic gene cluster
Organism: Fusarium oxysporum MN25 (NCBI taxon 660028)
Biosynthetic class: NRPS, Type I (release by none (Hybrid NRPS-PKS, transferred to KS module before release) [doi:10.1021/acschembio.2c00830]); PKS, Type I
Locus: AGBH00000000.1. Evidence linking the locus to the compound: Heterologous expression [doi:10.1021/acschembio.2c00830]; Knock-out studies [doi:10.1021/acschembio.2c00830]
Annotation: completeness complete, quality high, entry retired (validation failed).

References: doi:10.1021/acschembio.2c00830

This cluster makes Taslactam D (MIBiG BGC0003149).

Compounds
- Taslactam D: C10H15NO3, 197.1052 Da; moieties gamma-lactam; SMILES O=C1C[C@@]2(C)[C@]([C@H](CC)C)(C(O2)=O)N1; bioactivity: proteasome inhibition at 2.1 micromolar; structure evidence: NMR [doi:10.1021/acschembio.2c00830]; Mass spectrometry [doi:10.1021/acschembio.2c00830]